# Ras-related protein Ral-A
KEGG ortholog K07834
Symbol: RALA

Pathways:
* Ras signaling pathway (map04014)
* Rap1 signaling pathway (map04015)
* Phospholipase D signaling pathway (map04072)
* Salmonella infection (map05132)
* Pathways in cancer (map05200)
* Colorectal cancer (map05210)
* Pancreatic cancer (map05212)

Diseases:
* Neurodevelopmental disorder with dysmorphic facies (H02535)

Functional classification:
* KEGG Orthology (KO) > Brite Hierarchies > Protein families: genetic information processing > Membrane trafficking
* KEGG Orthology (KO) > Brite Hierarchies > Protein families: signaling and cellular processes > GTP-binding proteins
* Membrane trafficking > Exocytosis > Tethering complex > Exocyst complex assembly proteins
* GTP-binding proteins > Small (monomeric) G-proteins > Ras Family > Ral

Genes in model organisms:
* Homo sapiens (human): RALA
* Mus musculus (house mouse): Rala
* Drosophila melanogaster (fruit fly): Rala
* Caenorhabditis elegans (nematode): ral-1
* Rattus norvegicus (rat): Rala
* Danio rerio (zebrafish): ralaa, ralab

References:
* Feig LA. Ral-GTPases: approaching their 15 minutes of fame. Trends Cell Biol 13:419-25 (2003) doi:10.1016/S0962-8924(03)00152-1
* Cascone I et al. Distinct roles of RalA and RalB in the progression of cytokinesis are supported by distinct RalGEFs. EMBO J 27:2375-87 (2008) doi:10.1038/emboj.2008.166
